Reaction: 5 GDP D mannuronate [side 1] + H2O [side 1] = Prealginate KT2440 beta 1 4 linked copolymers of beta D mannuronic acid 5 units [side 2] + 5 GDP [side 1]
Not balanced or not checked. Transport between compartments.

The same reaction in each source database:
- BiGG: 5 GDP C10H12N5O11P2 [cytosol] + 5 H+ [periplasm] + Prealginate KT2440   beta 1 4  linked copolymers of  beta D mannuronic acid  5 units [periplasm] = H2O H2O [cytosol] + 5 GDP D mannuronate [cytosol]

Names: Prealginate biosynthesis from KT2440

Source identifiers: BiGG PALGSKT
MetaNetX MNXR160222
